# DnaJ homolog subfamily C member 30
KEGG ortholog K19374
Symbol: DNAJC30

Diseases
Williams-Beuren syndrome (H01439)
Autosomal recessive Leber-like hereditary optic neuropathy (H02952)

Functional classification
KEGG Orthology (KO) > Brite Hierarchies > Protein families: genetic information processing > Chaperones and folding catalysts
Chaperones and folding catalysts > Heat shock proteins > HSP40 / DNAJ

Genes in model organisms
Homo sapiens (human): DNAJC30
Mus musculus (house mouse): Dnajc30
Drosophila melanogaster (fruit fly): CG11035
Rattus norvegicus (rat): Dnajc30
Danio rerio (zebrafish): dnajc30a, dnajc30b

References
Merla G et al. Identification of additional transcripts in the Williams-Beuren syndrome critical region. Hum Genet 110:429-38 (2002) doi:10.1007/s00439-002-0710-x
